A KEGG ortholog group

Functional classification
- KEGG Orthology (KO) > Brite Hierarchies > Protein families: genetic information processing > Transcription factors
- Transcription factors > Prokaryotic type > Helix-turn-helix > TetR/AcrR family

Name of this ortholog: TetR/AcrR family transcriptional regulator, repressor of tetCD
KEGG ortholog K19047
Symbol: tetC

Cross-references
- COG: COG1309

References
- Pepe CM et al. Regulation of the "tetCD" genes of transposon Tn10. J Mol Biol 270:14-25 (1997) PMID:9231897
- Griffith KL et al. Two functions of the C-terminal domain of Escherichia coli Rob: mediating "sequestration-dispersal" as a novel off-on switch for regulating Rob's activity as a transcription activator and preventing degradation of Rob by Lon protease. J Mol Biol 388:415-30 (2009) doi:10.1016/j.jmb.2009.03.023
- Fekete PZ et al. DNA sequence analysis of the composite plasmid pTC conferring virulence and antimicrobial resistance for porcine enterotoxigenic Escherichia coli. Int J Med Microbiol 302:4-9 (2012) doi:10.1016/j.ijmm.2011.07.003
